cholesterol alpha-oxide
Rattus norvegicus, Comparative Toxicogenomics Database, MeSH C002415

Cholesterol alpha-oxide results in increased phosphorylation of protein:
- Egfr, Mapk1, Mapk3, Mtor (PMID 20466046)

Cholesterol alpha-oxide results in increased expression of mRNA:
- Mmp2, Mmp9 (PMID 20466046)

Interactions in context:
- RTKI cpd inhibits the reaction [cholesterol alpha-oxide results in increased phosphorylation of MAPK1 protein] (PMID 20466046)
- RTKI cpd inhibits the reaction [cholesterol alpha-oxide results in increased phosphorylation of MAPK3 protein] (PMID 20466046)
- RTKI cpd inhibits the reaction [cholesterol alpha-oxide results in increased phosphorylation of MTOR protein] (PMID 20466046)
